vinclozolin
Danio rerio, Comparative Toxicogenomics Database, MeSH C025643

Vinclozolin results in decreased expression of mRNA:
- acta1b, akap8l, angptl7, anxa3b, apoeb, aqp4, atp1a3b, atp1b2a, atp6v1c1b, azin1b, bag3, bmp7b, bnip3lb, cbsb, ccdc120b, ccn2a, cdc42bpb, cdk5rap3, cnn2, cth, ctnnb1, ctsla, cyp8b1.3, dguok, dio2, eif2s3, elovl5, epas1a, exoc1, fdx1, gcdhb, gfm1, gsna, hars, hnrnpr, hnrnpub, hsd11b2, idh1, inhbaa, ino80, jak1, kcnj1a.1, klhl12, lima1a, lpcat2, lrata, lysmd4, mkln1, mllt10, mmut, nansa, ndufs1, nelfe, nr5a1b, nrd1b, nup107, nutf2, olfml3b, ovch1, phf8, pknox2, popdc1, ppp1r1c, prdm12a, psmd1, ptpra, qki2, rab18a, rbmx, rergla, rsu1, rtn4r, sdf4, sec31a, septin10, setdb1b, shdb, slc12a2, slc12a4, slc4a4a, smarca5, snai2, spdya, sptlc2b, stc2a, syt1a, syt5a, thoc5, tmx3a, tpd52l1, tpm4a, trim36, tuba8l3, ugt1b1, vps51, xbp1, zbtb8b (PMID 21126777)
- gpat3, cdkn1d, dhrs13a.2, fam13a, fkbp5, g6pc1a.2, klf3, klf9, krt5, lpin1a, msrb2, mylk4b, nmnat1, nr1d2a, pfkfb4b, pik3r3a, ponzr3, ponzr4, prkg1a, rel, rida, slc13a2, slc16a12b, slc25a23a, stk35, tefb, tnni4b.3, tob1a, tob1b, tsc22d2, u2af2b, ucp2 (PMID 29458080)

Vinclozolin results in increased expression of mRNA:
- ADGRB1, adob, agbl5, alcamb, apom, arl6ip1, atf4a, cacna1c, capn3a, ccl27a, cdc73, cdkn3, ctrb.1, dnajb6b, dynlt5, ebf3a, efhd1, eif4a1a, fbxl3b, fech, fgfr1a, fkbp9, fshr, fut9b.1, gapdhs, gnb1a, gpc4, gpr19, grem1a, hif1al, hjv, hmgb3a, irf2bp2a, kif11, ldb1a, med19b, mef2ca, mfsd12a, mfsd2ab, mrpl16, n4bp2, nfe2l3, or30by1, p4ha1b, phtf2, ppdpfb, ppp1caa, ppp2r2d, prpf38a, pym1, rab1bb, rapgef1b, rbm15, rdh14a, rnf25, sestd1, slc25a14, smoc2, smyd1a, sox1b, sox4a, stard10, sypl2b, tatdn1, tbc1d7, tcf7l1a, tfb2m, thumpd1, tjp2b, tk1, tmed2, tnnt3b, tom1, ttyh2, vps26bl, wbp2, wdr45b, zfpm1 (PMID 21126777)
- abcb5, arrdc3b, ctsba, cyp1a, duoxa, serpinh1b, tcima (PMID 29458080)
- ar (PMID 19818413)

Interactions in context:
- vinclozolin inhibits the reaction [[6-fluorotestosterone co-treated with Norgestrel] binds to and results in increased activity of AR protein] (PMID 33049310)
- vinclozolin binds to and results in increased activity of ESR2B protein (PMID 33049310)
- vinclozolin promotes the reaction [[K-12 lipopolysaccharide co-treated with Cuprizone] results in increased expression of NOS2A mRNA] (PMID 30661753)
- vinclozolin binds to and results in increased activity of THRAA protein (PMID 33049310)
- vinclozolin binds to and results in increased activity of THRB protein (PMID 33049310)
